Reaction: diphosphate + (+)-epi-isozizaene = (2E,6E)-farnesyl diphosphate
Mass and charge balanced.
Compounds:
- diphosphate (MNXM11; chebi:33019), HO7P2, charge -3, SMILES [H]OP(=O)([O-])OP(=O)([O-])[O-]
- (+)-epi-isozizaene (MNXM727899; chebi:51458), C15H24, charge 0, SMILES CC1=C2CC[C@H](C)[C@]23CC[C@@H](C3)C1(C)C
- (2E,6E)-farnesyl diphosphate (MNXM1363833; chebi:175763), C15H25O7P2, charge -3, SMILES CC(C)=CCC/C(C)=C/CC/C(C)=C/COP(=O)([O-])OP(=O)([O-])[O-]

The same reaction in each source database:
- KEGG: trans,trans-Farnesyl diphosphate <=> (+)-epi-Isozizaene + Diphosphate
- MetaCyc: (2E,6E)-farnesyl diphosphate => (+)-epi-isozizaene + diphosphate
- Rhea: (2E,6E)-farnesyl diphosphate = (+)-epi-isozizaene + diphosphate
- ModelSEED: Farnesyldiphosphate = PPi + H+ + epi-Isozizaene

Names: (2E,6E)-farnesyl-diphosphate diphosphate-lyase [(+)-epi-isozizaene-forming]; R07830; SCO5222 protein; epi-isozizaene synthase
EC numbers: 4.2.3.37 (epi-isozizaene synthase)
Source identifiers: KEGG R07830, MetaCyc RXN-9349, Rhea 25992, ModelSEED rxn07621
MetaNetX MNXR111415
